USP25
Organism: Homo sapiens
Identifier: Q9UHP3
Protein name: Ubiquitin carboxyl-terminal hydrolase 25

Regulation collected from pathway and interaction resources:
SYK (Tyrosine-protein kinase SYK) inhibits USP25 [HINT, HuRI, IntAct, Lit-BM-17, REACH, SIGNOR, Sparser; PMID 19909739, 32707033, 21516116, 25416956, 32296183, 34177595]
VRK2 (Serine/threonine-protein kinase VRK2) inhibits USP25 [PhosphoSite, RLIMS-P, SIGNOR, iPTMnet; PMID 25755282]
AR (Androgen receptor) regulates transcription of USP25 [HTRIdb; PMID 20610535]
FOXP3 (Forkhead box protein P3) regulates transcription of USP25 [HTRIdb; PMID 20554955]
Transcription factors without a cited paper, each regulates transcription of USP25: E2F4 [PAZAR, RegNetwork, TRED, DoRothEA confidence A]
hsa-miR-200c targets the mRNA of USP25 [miRTarBase; PMID 24997798]
Phosphorylation at Thr680 by VRK2 [PhosphoSite, RLIMS-P, SIGNOR; PMID 25755282]
Phosphorylation at Thr727 by VRK2 [PhosphoSite, SIGNOR; PMID 25755282]
Phosphorylation at Tyr740 by SYK [REACH, SIGNOR, Sparser; PMID 19909739, 34177595]
Phosphorylation at Ser745 by VRK2 [PhosphoSite, SIGNOR; PMID 25755282]
Binding partners, no direction known: GDI1 [HINT, IntAct; PMID 33961781, 35914814]; RAD23A [HuRI, IntAct; PMID 25416956, 31515488, 32296183, 32814053]; RAD23B [HINT, HuRI, IntAct; PMID 33961781, 35914814, 32296183]; SKIL [HPRD, SPIKE; PMID 15231748]; SUMO2 [HINT, HuRI, IntAct; PMID 18538659, 28538147, 25416956, 32296183]; SUMO3 [HINT, LMPID; PMID 18538659, 35914814]; USP25 [BioGRID, HINT; PMID 19440361, 30478318, 30926242, 30926243, 35914814]

Intercellular roles and location: intracellular